MNXR185376: reaction in the MetaNetX namespace

Reaction: chlorophyllide a (MNXM1108183) + H(+) (MNXM1) + ATP (MNXM3) + 2 Reduced-ferredoxins (MNXM681091) + H2O (WATER) = ADP (MNXM40333) + 2 Oxidized-ferredoxins (MNXM588581) + 3-Vinylbacteriochlorophyllide a (MNXM725997) + phosphate (MNXM9)
Mass and charge balanced.

The same reaction in each source database:
- ModelSEED rxn43800: ADP + Phosphate + 3-Vinylbacteriochlorophyllide a + 2 Oxidized-ferredoxins = H2O + ATP + H+ + Chlorophyllide + 2 Reduced-ferredoxins
